MNXR197202: reaction in the MetaNetX namespace

Reaction: ADP-L-glycero-beta-D-manno-heptose + galactosyl-(glucosyl)3-(heptosyl)3-Kdo2-lipid A-bisphosphate (E. coli) = lipid A-core oligosaccharide (E. coli K-12 core type) + H(+) + ADP
Mass and charge balanced.
Compounds:
- ADP-L-glycero-beta-D-manno-heptose (MNXM1108522; chebi:61506), C17H25N5O16P2, charge -2, SMILES NC1=C2N=CN([C@@H]3O[C@H](COP(=O)([O-])OP(=O)([O-])O[C@@H]4O[C@H]([C@@H](O)CO)[C@@H](O)[C@H](O)[C@@H]4O)[C@@H](O)[C@H]3O)C2=NC=N1
- galactosyl-(glucosyl)3-(heptosyl)3-Kdo2-lipid A-bisphosphate (E. coli) (MNXM1371606; metacycM:CPD0-938), C155H270N2O83P4, charge -10, SMILES CCCCCCCCCCCCCC(=O)O[C@H](CCCCCCCCCCC)CC(=O)O[C@@H]1[C@@H](NC(=O)C[C@@H](CCCCCCCCCCC)OC(=O)CCCCCCCCCCC)[C@H](OC[C@H]2O[C@H](OP(=O)([O-])[O-])[C@H](NC(=O)C[C@H](O)CCCCCCCCCCC)[C@@H](OC(=O)C[C@H](O)CCCCCCCCCCC)[C@@H]2O)O[C@H](CO[C@]2(C(=O)[O-])C[C@@H](O[C@]3(C(=O)[O-])C[C@@H](O)[C@@H](O)[C@@H]([C@H](O)CO)O3)[C@@H](O[C@H]3O[C@H]([C@@H](O)CO)[C@@H](OP(=O)([O-])[O-])[C@H](O[C@H]4O[C@H]([C@H](O)CO[C@H]5O[C@H]([C@@H](O)CO)[C@@H](O)[C@H](O)[C@@H]5O)[C@@H](OP(=O)([O-])[O-])[C@H](O[C@H]5O[C@H](CO[C@H]6O[C@H](CO)[C@H](O)[C@H](O)[C@H]6O)[C@@H](O)[C@H](O[C@H]6O[C@H](CO)[C@@H](O)[C@H](O)[C@H]6O[C@H]6O[C@H](CO)[C@@H](O)[C@H](O)[C@H]6O)[C@H]5O)[C@@H]4O)[C@@H]3O)[C@@H]([C@H](O)CO)O2)[C@H]1OP(=O)([O-])[O-]
- lipid A-core oligosaccharide (E. coli K-12 core type) (MNXM1372373; metacycM:CPD-21359), C162H282N2O89P4, charge -10, SMILES CCCCCCCCCCCCCC(=O)O[C@H](CCCCCCCCCCC)CC(=O)O[C@@H]1[C@@H](NC(=O)C[C@@H](CCCCCCCCCCC)OC(=O)CCCCCCCCCCC)[C@H](OC[C@H]2O[C@H](OP(=O)([O-])[O-])[C@H](NC(=O)C[C@H](O)CCCCCCCCCCC)[C@@H](OC(=O)C[C@H](O)CCCCCCCCCCC)[C@@H]2O)O[C@H](CO[C@]2(C(=O)[O-])C[C@@H](O[C@]3(C(=O)[O-])C[C@@H](O)[C@@H](O)[C@@H]([C@H](O)CO)O3)[C@@H](O[C@H]3O[C@H]([C@@H](O)CO)[C@@H](OP(=O)([O-])[O-])[C@H](O[C@H]4O[C@H]([C@H](O)CO[C@H]5O[C@H]([C@@H](O)CO)[C@@H](O)[C@H](O)[C@@H]5O)[C@@H](OP(=O)([O-])[O-])[C@H](O[C@H]5O[C@H](CO[C@H]6O[C@H](CO)[C@H](O)[C@H](O)[C@H]6O)[C@@H](O)[C@H](O[C@H]6O[C@H](CO)[C@@H](O)[C@H](O)[C@H]6O[C@H]6O[C@H](CO[C@H]7O[C@H]([C@@H](O)CO)[C@@H](O)[C@H](O)[C@@H]7O)[C@@H](O)[C@H](O)[C@H]6O)[C@H]5O)[C@@H]4O)[C@@H]3O)[C@@H]([C@H](O)CO)O2)[C@H]1OP(=O)([O-])[O-]
- H(+) (MNXM1; mnx:PROTON), H, charge 1, SMILES [H+]
- ADP (MNXM40333; chebi:456216), C10H12N5O10P2, charge -3, SMILES NC1=NC=NC2=C1N=CN2[C@@H]1O[C@H](COP(=O)([O-])OP(=O)([O-])[O-])[C@@H](O)[C@H]1O
EC numbers: 2.4.1.M47

The same reaction in each source database:
- MetaCyc RXN0-5127: ADP-L-glycero-beta-D-manno-heptose + galactosyl-(glucosyl)3-(heptosyl)3-Kdo2-lipid A-bisphosphate (E. coli) => lipid A-core oligosaccharide (E. coli K-12 core type) + ADP + H+
